Reaction: 2-oxoglutarate + (S)-2-succinylamino-6-oxoheptanedioate = N-succinyl-(2S,6S)-2,6-diaminopimelate + L-glutamate
Not balanced or not checked.
Compounds:
- 2-oxoglutarate (MNXM1368744; chebi:16810), C5H4O5, charge -2, SMILES O=C([O-])CCC(=O)C(=O)[O-]
- (S)-2-succinylamino-6-oxoheptanedioate (MNXM1563; chebi:15685), C11H12NO8, charge -3, SMILES O=C([O-])CCC(=O)N[C@@H](CCCC(=O)C(=O)[O-])C(=O)[O-]
- N-succinyl-(2S,6S)-2,6-diaminopimelate (MNXM729177; chebi:58087), C11H16N2O7, charge -2, SMILES [NH3+][C@@H](CCC[C@H](NC(=O)CCC(=O)[O-])C(=O)[O-])C(=O)[O-]
- L-glutamate (MNXM741173; chebi:29985), C5H8NO4, charge -1, SMILES [NH3+][C@@H](CCC(=O)[O-])C(=O)[O-]

The same reaction in each source database:
- BiGG: 2-Oxoglutarate + N-Succinyl-2-L-amino-6-oxoheptanedioate = L-Glutamate + N-Succinyl-LL-2,6-diaminoheptanedioate

Names: SDPTA 2

Source identifiers: BiGG SDPTA_2
MetaNetX MNXR162635
